# Miltefosine Predicted Metabolism Pathway (SMP0174772, PW176450)

Organism: Homo sapiens
Category: Metabolic

## Summary
Metabolites of Template4MB1 are predicted with biotransformer.

## Proteins
Cytochrome P450 3A4 (CYP3A4, P08684)

## Compounds and other labels in the diagram
Liver

## References
PMID 35536252, PMID 11181494, PMID 3460094, PMID 3267210